EC 1.14.12.3: benzene 1,2-dioxygenase (BRENDA)
Reaction: Benzene + NADH + H+ + O2 = cis-cyclohexa-3,5-diene-1,2-diol + NAD+
Class: Oxidoreductases > Acting on paired donors, with incorporation or reduction of molecular oxygen > With NADH or NADPH as one donor, and incorporation of two atoms of oxygen into the other donor
Synonyms: BDO, BED, benzene dioxygenase, benzene hydroxylase, More, oxygenase, benzene 1,2-di-
KEGG pathways: Benzoate degradation; Chlorocyclohexane and chlorobenzene degradation; Microbial metabolism in diverse environments
MetaCyc pathways: benzene degradation I (aerobic)

Protein:
- Pseudomonas putida, Pseudomonas putida ML2, Pseudomonas sp., Pseudomonas putida MST [Crutcher 1979, Zamanian 1987, Geary 1981, Geary 1984, Axcell 1975, Morrice 1988, Wackett 1990, Mason 1997, Shergill 1994, Bagneris 2005, Di Gennaro 2010]
- gene bedC1C2BA; Pseudomonas putida, Pseudomonas putida ML2 [Swift 2001]
- Q588I8, Q588I9 (Q588I8: small subunit; strains B-4, B-9 and B-10; Q588I9: large subunit; strains B-4, B-9 and B-10); Rhodococcus opacus [Na 2005]

Reaction and mechanism:
- benzene + NADH + H+ + O2 = cis-cyclohexa-3,5-diene-1,2-diol + NAD+ (the catalytic iron-sulfur proteins of the enzyme consist of two dissimilar alpha and beta subunits, the alpha subunit contains a [2Fe-2S] cluster involved in electron transfer, the catalytic nonheme iron center, and is also responsible for substrate specificity); Pseudomonas putida [Bagneris 2005]

Natural substrates and products:
- 1-methylcyclohexene + O2 + NADH -> ?; Pseudomonas putida, Pseudomonas putida ML2 [Swift 2001]
- 2 cyclohexene + 2 O2 + 2 NADH + 2 H+ -> 2-cyclohexen-1-ol + cis-1,2-cyclohexanediol + 2 NAD+ + H2O (product: failure of transformed bacteria to grow on cyclohexene is attributed to the toxicity of metabolic intermediates accumulating from the 2-cyclohexen-1-ol metabolism, cyclohexene metabolism pathways, overview); Pseudomonas putida [Swift 2001]
- 3-methylcyclohexene + O2 + NADH -> ?; Pseudomonas putida, Pseudomonas putida ML2 [Swift 2001]
- benzene + NADH + H+ + O2 -> cis-cyclohexa-3,5-diene-1,2-diol + NAD+; Pseudomonas putida, Pseudomonas putida MST [Di Gennaro 2010]
- benzene + NADH + O2 -> (1R,2S)-cis-cyclohexa-3,5-diene-1,2-diol + NAD+ (bioremediation of aromatic environmental pollutants, initial step of benzene degradation); Pseudomonas putida [Bagneris 2005]
- benzene + NADH + O2 -> ? (reaction in benzene catabolism); Pseudomonas putida, Pseudomonas putida ML2, Pseudomonas sp. [Crutcher 1979, Zamanian 1987, Geary 1981, Geary 1984, Axcell 1975, Morrice 1988, Wackett 1990, Mason 1997]
- benzene + O2 + NADH -> cis-cyclohexa-3,5-diene-1,2-diol + NAD+; Pseudomonas putida, Pseudomonas putida ML2 [Swift 2001]
- toluene + O2 + NADH -> ?; Pseudomonas putida [Swift 2001]

Substrates and products:
- 2 cyclohexene + 2 O2 + 2 NADH + 2 H+ -> 2-cyclohexen-1-ol + cis-1,2-cyclohexanediol + 2 NAD+ + H2O; Pseudomonas putida [Swift 2001]
- benzene + NADH + O2 -> (1R,2S)-cis-cyclohexa-3,5-diene-1,2-diol + NAD+; Pseudomonas putida [Bagneris 2005]
- benzene + NADH + O2 -> cis-cyclohexa-3,5-diene-1,2-diol + NAD+; Pseudomonas putida, Pseudomonas putida ML2, Pseudomonas sp., Rhodococcus opacus [Crutcher 1979, Zamanian 1987, Geary 1981, Geary 1984, Axcell 1975, Morrice 1988, Wackett 1990, Mason 1997, Shergill 1994, Na 2005]
- benzene + NADH + O2 -> cis-cyclohexa-3,5-diene-1,2-diol + NAD+ (product: the enzyme oxidizes cyclohexene to a mixture of two products, a monohydroxylated 2-cyclohexen-1-ol product and a dihydroxylated cis-1,2-cyclohexanediol); Pseudomonas putida, Pseudomonas putida ML2 [Swift 2001]
- benzene + NADPH + O2 -> cis-cyclohexa-3,5-diene-1,2-diol + NADP+ (activity with NADPH is 10% of the activity with NADH); Pseudomonas sp. [Axcell 1975]
- benzene + O2 + NADH -> cis-cyclohexa-3,5-diene-1,2-diol + NAD+; Pseudomonas putida [Bagneris 2005]
- benzene + O2 + NADH -> cis-cyclohexa-3,5-diene-1,2-diol + NAD+ (best substrate); Pseudomonas putida, Pseudomonas putida ML2 [Swift 2001]
- ethylbenzene + [reduced NADPH-hemoprotein reductase] + O2 -> cis-2,3-dihydroxy-1-ethyl-cyclohexa-4,6-diene + [oxidized NADPH-hemoprotein reductase] + H2O; Pseudomonas putida [Bagneris 2005]
- ethylbenzene + NADH + O2 -> cis-2,3-dihydroxy-1-ethyl-cyclohexa-4,6-diene + 1-phenethyl alcohol + NAD+; Pseudomonas putida [Bagneris 2005]
- toluene + NADH + O2 -> cis-2,3-dihydroxy-1-methyl-cyclohexa-4,6-diene + NAD+; Pseudomonas putida [Bagneris 2005]
- trifluoromethylbenzene + NADH + O2 -> ?; Pseudomonas putida, Pseudomonas putida ML2 [Wackett 1990]

Cofactors:
- FAD (contains FAD); Pseudomonas putida [Wackett 1990]
- Ferredoxin; Pseudomonas putida [Bagneris 2005]
- Ferredoxin (the benzene dioxygenase comprises three components: 1. flavoprotein, NADH:ferredoxin oxidoreductase, 2. an intermediate electron-transfer protein, or ferredoxin and 3. a terminal dioxygenase); Pseudomonas putida [Geary 1984, Wackett 1990, Mason 1997]
- iron-sulfur centre ([2Fe-2S] cluster); Pseudomonas putida [Bagneris 2005]
- NADH; Pseudomonas putida, Pseudomonas sp., Rhodococcus opacus [Crutcher 1979, Zamanian 1987, Geary 1981, Geary 1984, Axcell 1975, Morrice 1988, Wackett 1990, Swift 2001, Bagneris 2005, Na 2005, Di Gennaro 2010]
- NADPH (activity with NADPH is 10% of the activity with NADH); Pseudomonas sp. [Axcell 1975]

Metals and ions:
- Fe2+ (required); Pseudomonas sp., Pseudomonas putida [Axcell 1975, Swift 2001]
- Fe2+ (the alpha subunit of the enzyme contains a catalytic [2Fe-2S] cluster involved in electron transfer, the catalytic nonheme iron center is also responsible for substrate specificity, overview); Pseudomonas putida [Bagneris 2005]
- Fe2+ (the benzene dioxygenase comprises three components: 1. flavoprotein, NADH:ferredoxin oxidoreductase, 2. an intermediate electron-transfer protein, or ferredoxin with a [2Fe-2S] cluster and 3. a terminal dioxygenase, containing two [2Fe-2S]iron-sulfur clusters which require two additional Fe2+ atoms/molecules for oxygenase activity); Pseudomonas putida [Geary 1984]
- Fe2+ (the terminal dioxygenase component contains two Fe2+ ions per molecule in addition to two [2Fe-2S] iron-sulfur clusters); Pseudomonas putida [Wackett 1990]
- Iron (Rieske-type [2Fe-2S] centres are coordinated by two histidines and two cysteines); Pseudomonas putida [Shergill 1994]
- Iron (the benzene dioxygenase comprises three components: 1. flavoprotein, NADH:ferredoxin oxidoreductase, 2. an intermediate electron-transfer protein, or ferredoxin with a [2Fe-2S] cluster and 3. a terminal dioxygenase, containing two [2Fe-2S]iron-sulfur clusters which require two additional Fe2+ atoms/molecules for oxygenase activity); Pseudomonas putida [Geary 1984]
- Iron (the intermediate electron-carrying protein possesses on [2Fe-2S] cluster, the terminal dioxygenase possesses 2 [2Fe-2S] clusters); Pseudomonas putida [Crutcher 1979]
- Iron (the sequence of the ferredoxin component of the benzene dioxygenase contains five Cys residues, four of which are required to coordinate the iron-sulfur cluster); Pseudomonas putida [Morrice 1988]
- Iron (the terminal dioxygenase component contains 2 atoms of iron and 3 atoms of inorganic sulfur); Pseudomonas sp. [Axcell 1975]
- Iron (the terminal dioxygenase component contains two Fe2+ ions per molecule in addition to two [2Fe-2S] iron-sulfur clusters. The ferredoxin component contains one [2Fe-2S] cluster); Pseudomonas putida [Wackett 1990]
- Iron (the terminal dioxygenase protein [2Fe-2S] centres, in the oxidized form the two iron atoms within the centre are high-spin ferric); Pseudomonas putida [Geary 1981]

KM:
- 0.00782 mM for NADH; Pseudomonas putida [Wackett 1990]
- 0.0112 mM for NADH; Pseudomonas sp. [Axcell 1975]

Specific activity:
- 0.0049 µmol/min/mg (recombinant enzyme expressed in Escherichia coli, substrate cyclohexene); Pseudomonas putida [Swift 2001]
- 0.0077 µmol/min/mg (recombinant enzyme expressed in Escherichia coli, substrate 1-methylcyclohexene); Pseudomonas putida [Swift 2001]
- 0.0086 µmol/min/mg (recombinant enzyme expressed in Escherichia coli, substrate 3-methylcyclohexene); Pseudomonas putida [Swift 2001]
- 0.0172 µmol/min/mg (recombinant enzyme expressed in Escherichia coli, substrate toluene); Pseudomonas putida [Swift 2001]
- 0.0236 µmol/min/mg (recombinant enzyme expressed in Escherichia coli, substrate benzene); Pseudomonas putida [Swift 2001]
- 0.025 µmol/min/mg (with ethylbenzene as substrate); Pseudomonas putida [Bagneris 2005]
- 0.071 µmol/min/mg (with toluene as substrate); Pseudomonas putida [Bagneris 2005]
- 0.115 µmol/min/mg (with benzene as substrate); Pseudomonas putida [Bagneris 2005]

Localisation:
- soluble; Pseudomonas sp. [Axcell 1975]

Variants:
- construction of chimeric proteins and mutants of the benzene dioxygenase alpha subunit, the chimera are formed by benzene and toluene dioxygenases, the amino acid sequences of the alpha subunits of both enzymes differ at only 33 of 450 amino acids, these residues are primarily responsible for the change in specificity, the chimeric protein containing toluene dioxygenase C-terminal region residues 281 to 363 shows greater substrate preference for alkyl benzenes, identification of four amino acid substitutions in this region, I301V, T305S, I307L, and L309V, that particularly enhance the preference for ethylbenzene, structure modeling, overview; Pseudomonas putida [Bagneris 2005]
- establishing of a detection system to monitor environmental benzene contamination by co-expression of benzene dioxygenase with benzene dihydrodiol dehydrogenase in Escherichia coli. The procedures involving whole-cell bioassays determine the concentration of benzene through benzene dioxygenase activity, which allows for direct correlation of oxygen consumption, and through the benzene dihydrodiol dehydrogenase that causes catechol accumulation and restores NADH necessary for the activity of the first enzyme; Pseudomonas putida [Di Gennaro 2010]
- A291S (reduced activity with ethylbenzene); Pseudomonas putida [Bagneris 2005]
- E444D (no effect on activity); Pseudomonas putida [Bagneris 2005]
- G404D (reduced activity with ethylbenzene); Pseudomonas putida [Bagneris 2005]
- H119C (the mutant alpha-subunit of the terminal dioxygenase is unable to coordinate an EPR-detectable Rieske [2Fe-2S] cluster with the characteristic g factors); Pseudomonas putida [Mason 1997]
- H222M (in the reconstitution assay with the reductase component, the ferredoxin component and the beta-subunit of terminal dioxygenase the mutant alpha-subunit is unable to reconstitute dioxygenase activity); Pseudomonas putida [Mason 1997]
- H228C (in the reconstitution assay with the reductase component, the ferredoxin component and the beta-subunit of terminal dioxygenase the mutant alpha-subunit is unable to reconstitute dioxygenase activity); Pseudomonas putida [Mason 1997]
- H98C (the mutant alpha-subunit of the terminal dioxygenase is unable to coordinate an EPR-detectable Rieske [2Fe-2S] cluster with the characteristic g factors, detection of a novel EPR spectrum, the intensity of the spectrum is approximately 8% from the wild-type); Pseudomonas putida [Mason 1997]
- I301V (the mutation in the C-terminal part of subunit alpha enhances the substrate specificity for ethylbenzene, the mutant shows altered patterns of products formed from toluene and ethylbenzene, including monohydroxylated side chains); Pseudomonas putida [Bagneris 2005]
- I301V/T305S/I307L/L309V (increased activity with ethylbenzene); Pseudomonas putida [Bagneris 2005]
- I301V/T305S/I307L/L309V (the mutations in the C-terminal part of subunit alpha enhance the substrate specificity for ethylbenzene, the quadruple mutant also shows a high uncoupled rate of electron transfer without product formation); Pseudomonas putida [Bagneris 2005]
- I307L (the mutation in the C-terminal part of subunit alpha enhances the substrate specificity for ethylbenzene, the mutant shows altered patterns of products formed from toluene and ethylbenzene, including monohydroxylated side chains); Pseudomonas putida [Bagneris 2005]
- I412V (reduced activity with ethylbenzene); Pseudomonas putida [Bagneris 2005]
- K436R (reduced activity with ethylbenzene); Pseudomonas putida [Bagneris 2005]
- L285W (reduced activity with ethylbenzene); Pseudomonas putida [Bagneris 2005]
- L285W/A291S/G404D (slightly reduced activity with ethylbenzene); Pseudomonas putida [Bagneris 2005]
- L28W/A291S (reduced activity with ethylbenzene); Pseudomonas putida [Bagneris 2005]
- L309V (the mutation in the C-terminal part of subunit alpha enhances the substrate specificity for ethylbenzene, the mutant shows altered patterns of products formed from toluene and ethylbenzene, including monohydroxylated side chains); Pseudomonas putida [Bagneris 2005]
- T305S (the mutation in the C-terminal part of subunit alpha enhances the substrate specificity for ethylbenzene, the mutant shows altered patterns of products formed from toluene and ethylbenzene, including monohydroxylated side chains); Pseudomonas putida [Bagneris 2005]
- V324I/I327V (reduced activity with ethylbenzene); Pseudomonas putida [Bagneris 2005]
- Y118S (the mutant alpha-subunit of the terminal dioxygenase shows an EPR spectrum of half the intensity of that of the wild-type. In the reconstitution assay with the reductase component, the ferredoxin component and the beta-subunit of terminal dioxygenase it shows significantly reduced activities); Pseudomonas putida [Mason 1997]
- Y221A (in the reconstitution assay with the reductase component, the ferredoxin component and the beta-subunit of terminal dioxygenase the mutant alpha-subunit shows significantly reduced activity); Pseudomonas putida [Mason 1997]

Subunits:
- 55000 Da is the MW of the alpha-subunit of the terminal dioxygenase; Pseudomonas putida [Mason 1997]
- alpha2, beta2, 2 * 54500 + 2 * 23500, terminal dioxygenase component. 2 * 42000, reductase component. The ferredoxin component has a MW of 12300 Da; Pseudomonas putida [Wackett 1990]
- the benzene dioxygenase comprises three components: 1. flavoprotein, NADH:ferredoxin oxidoreductase, 2. an intermediate electron-transfer protein, or ferredoxin and 3. a terminal dioxygenase; Pseudomonas putida [Geary 1984, Wackett 1990]
- dimer (alpha, beta, iron sulfur protein component); Pseudomonas putida [Bagneris 2005]
- dimer (the enzyme consist of two dissimilar alpha and beta subunits, alpha subunit structure modeling); Pseudomonas putida [Bagneris 2005]
- tetramer (2 * 23500 + 2 * 54500, SDS-PAGE); Pseudomonas putida [Zamanian 1987]

Molecular weight:
- 11860 Da (ferredoxin component of the benzene dioxygenase, fast atom bombardment mass spectrometry); Pseudomonas putida [Morrice 1988]
- 12000 Da (intermediate electron-carrying protein, gel filtration); Pseudomonas putida [Crutcher 1979]
- 12300 Da (intermediate electron-carrying protein, meniscus depletion method); Pseudomonas putida [Crutcher 1979]
- 168000 Da (gel filtration); Pseudomonas putida [Zamanian 1987]
- 186000 Da (terminal dioxygenase component, meniscus depletion method); Pseudomonas sp. [Axcell 1975]
- 215000 Da (terminal dioxygenase component, meniscus depletion method); Pseudomonas putida [Geary 1984]
- 215300 Da (terminal dioxygenase component, meniscus depletion method); Pseudomonas putida [Crutcher 1979]
- 23500 Da (2 * 23500 + 2 * 54500, SDS-PAGE); Pseudomonas putida [Zamanian 1987]
- 23500 Da (alpha2, beta2, 2 * 54500 + 2 * 23500, terminal dioxygenase component. 2 * 42000, reductase component. The ferredoxin component has a MW of 12300 Da); Pseudomonas putida [Wackett 1990]
- 42000 Da (alpha2, beta2, 2 * 54500 + 2 * 23500, terminal dioxygenase component. 2 * 42000, reductase component. The ferredoxin component has a MW of 12300 Da); Pseudomonas putida [Wackett 1990]
- 54500 Da (2 * 23500 + 2 * 54500, SDS-PAGE); Pseudomonas putida [Zamanian 1987]
- 54500 Da (alpha2, beta2, 2 * 54500 + 2 * 23500, terminal dioxygenase component. 2 * 42000, reductase component. The ferredoxin component has a MW of 12300 Da); Pseudomonas putida [Wackett 1990]
- 55000 Da (55000 Da is the MW of the alpha-subunit of the terminal dioxygenase); Pseudomonas putida [Mason 1997]

pH optimum:
- 7 (assay at); Pseudomonas putida [Di Gennaro 2010]
- 7.2 (assay at); Pseudomonas putida [Swift 2001, Bagneris 2005]

Temperature optimum:
- 22 °C (assay at room temperature); Pseudomonas putida [Bagneris 2005]
- 30 °C (assay at); Pseudomonas putida [Swift 2001, Di Gennaro 2010]

Storage:
- -20°C, stable for 6 months to 1 year; Pseudomonas putida [Wackett 1990]

Cloning:
- expressed in Escherichia coli JM109; Pseudomonas putida [Bagneris 2005]
- expression in Escherichia coli JM109; Pseudomonas putida [Swift 2001]
- expression in Escherichia coli strain DH5alpha and JM109, co-expression with benzene dihydrodiol dehydrogenase under the control of the Ptac promoter or without any induction. The recombinant strains expressing the BED and the BDDH enzymes transform benzene into dihydrodiol with corresponding consumption of oxygen and regenerate NADH by converting dihydrodiol to catechol; Pseudomonas putida [Di Gennaro 2010]
- expression of the alpha-subunit and the beta-subunit of terminal dioxygenase in Escherichia coli; Pseudomonas putida [Shergill 1994]
- expression of wild-type and mutant enzymes in Escherichia coli strains JM109 and CJ236; Pseudomonas putida [Bagneris 2005]
- genes bedC1 and bedC2 encoding the terminal oxygenase alpha-subunit and beta-subunit, expression in Escherichia coli; Pseudomonas putida [Mason 1997]
- genes bedC1C2BA, under the control of the tac promoter, subcloned into pLAFR5, successfully conjugated into seven of the Gram-negative cis-1,2-cyclohexanediol-degrading isolates and stably maintained and expressed in three of them, strain CHD1CHD3, the strains grow on cis-1,2-cyclohexanediol as sole carbon source, express an active BDO and oxidise cyclohexene, but none of the three strains is able to grow on cyclohexene as sole carbon source, overview, expression in Escherichia coli strain JM109; Pseudomonas putida [Swift 2001]

Purification:
- iron-sulfur proteins of the benzene dioxygenase system: 1.intermediate electron-carrying protein and terminal dioxygenase; Pseudomonas putida [Crutcher 1979]

Application:
- analysis (the enzyme is used in a whole-cell assay as biosensor for benzene concentration and vapopur, overview); Pseudomonas putida [Di Gennaro 2010]

Names used:
- enzyme system consisting of three components: a flavoprotein reductase, a ferredoxin and a catalytic iron sulfur protein; Pseudomonas putida [Bagneris 2005]
- BDO; Pseudomonas putida [Swift 2001]
- BED; Pseudomonas putida [Di Gennaro 2010]
- benzene dioxygenase; Pseudomonas putida [Swift 2001, Bagneris 2005, Di Gennaro 2010]
- benzene hydroxylase; Rhodococcus opacus [Na 2005]

References:
[Crutcher 1979] Crutcher, S.E.; Geary, P.J. Properties of the iron--sulphur proteins of the benzene dioxygenase system from Pseudomonas putida (1979), Biochem. J., 177, 393-400.
[Zamanian 1987] Zamanian, M.; Mason, J.R. Benzene dioxygenase in Pseudomonas putida. Subunit composition and immuno-cross-reactivity with other aromatic dioxygenases (1987), Biochem. J., 244, 611-616.
[Geary 1981] Geary, P.J.; Dickson, D.P. Moessbauer spectroscopic studies of the terminal dioxygenase protein of benzene dioxygenase from Pseudomonas putida (1981), Biochem. J., 195, 199-203.
[Geary 1984] Geary, P.J.; Saboowalla, F.; Patil, D.; Cammack, R. An investigation of the iron-sulphur proteins of benzene dioxygenase from Pseudomonas putida by electron-spin-resonance spectroscopy (1984), Biochem. J., 217, 667-673.
[Axcell 1975] Axcell, B.C.; Geary, P.J. Purification and some properties of a soluble benzene-oxidizing system from a strain of Pseudomonas (1975), Biochem. J., 146, 173-183.
[Morrice 1988] Morrice, N.; Geary, P.J.; Cammack, R.; Harris, A.; Beg, F.; Aitken, A. Primary structure of protein B from Pseudomonas putida, member of a new class of 2Fe-2S ferredoxins (1988), FEBS Lett., 231, 336-340.
[Wackett 1990] Wackett, L.P. Benzene dioxygenase from Pseudomonas putida, ML2 (NCIB 12190) (1990), Methods Enzymol., 188, 52-60.
[Mason 1997] Mason, J.R.; Butler, C.S.; Cammack, R.; Shergill, J.K. Structural studies on the catalytic component of benzene dioxygenase from Pseudomonas putida (1997), Biochem. Soc. Trans., 25, 90-95.
[Shergill 1994] Shergill, J.K.; Butler, C.S.; White, A.C.; Cammack, R.; Mason, J.R. EPR, ENDOR and ESEEM studies on recombinant benzene dioxygenase (1994), Biochem. Soc. Trans., 22, 288S.
[Swift 2001] Swift, R.J.; Carter, S.F.; Widdowson, D.A.; Mason, J.R.; Leak, D.J. Expression of benzene dioxygenase from Pseudomonas putida ML2 in cis-1,2-cyclohexanediol-degrading pseudomonads (2001), Appl. Microbiol. Biotechnol., 55, 721-726.
[Bagneris 2005] Bagneris, C.; Cammack, R.; Mason, J.R. Subtle difference between benzene and toluene dioxygenases of Pseudomonas putida (2005), Appl. Environ. Microbiol., 71, 1570-1580.
[Na 2005] Na, K.S.; Kuroda, A.; Takiguchi, N.; Ikeda, T.; Ohtake, H.; Kato, J. Isolation and characterization of benzene-tolerant Rhodococcus opacus strains (2005), J. Biosci. Bioeng., 99, 378-382.
[Di Gennaro 2010] Di Gennaro, P.; Bruzzese, N.; Anderlini, D.; Aiossa, M.; Papacchini, M.; Campanella, L.; Bestetti, G. Development of microbial engineered whole-cell systems for environmental benzene determination (2010), Ecotoxicol. Environ. Saf., 74, 542-549.